# NmlR regulon

Organism: Rhodoferax ferrireducens DSM 15236
Source: RegPrecise 3
Regulator type: Transcription factor
Regulation mode: activator
Size: 2 genes in 1 operons
Method: comparative genomics reconstruction; positions are relative to the first gene's start codon

Regulated operons:
- nmlR-PF00248. Site: CTTCGAGTGCACTCGAAG at -33 (score 5). Genes: nmlR (Rfer_4023): Carbonyl stress transcriptional regulator, MerR family; PF00248 (Rfer_4022): Aldo/keto reductase.

Biological process: Carbonyl stress response
Effector: Diamide
Regulator family: MerR
Regulator locus tag: Rfer_4023
Regulog: NmlR - Comamonadaceae
